MNXR97428: Dihydroorotase

Reaction: H(+) (MNXM1) + N-carbamoyl-L-aspartate (MNXM465) = (S)-dihydroorotate (MNXM252) + H2O (WATER)
Mass and charge balanced.
Compounds:
- H(+) (MNXM1; mnx:PROTON), H, charge 1, SMILES [H+]
- N-carbamoyl-L-aspartate (MNXM465; chebi:32814), C5H6N2O5, charge -2, SMILES NC(=O)N[C@@H](CC(=O)[O-])C(=O)[O-]
- (S)-dihydroorotate (MNXM252; chebi:30864), C5H5N2O4, charge -1, SMILES O=C1C[C@@H](C(=O)[O-])NC(=O)N1
- H2O (WATER; mnx:WATER), H2O, charge 0, SMILES [H]O[H]
EC numbers: 3.5.2.3 (dihydroorotase)

The same reaction in each source database:
- BiGG DHORTS (Dihydroorotase): N-Carbamoyl-L-aspartate + H+ = (S)-Dihydroorotate + H2O H2O
- BiGG DHORTSn: N-Carbamoyl-L-aspartate + H+ = H2O H2O + (S)-Dihydroorotate
- BiGG DHR (Dihydroorotase): H2O H2O + H+ + (S)-Dihydroorotate = N-Carbamoyl-L-aspartate
- BiGG DHR_1 (DHR 1): (S)-Dihydroorotate + H+ + H2O H2O = N-Carbamoyl-L-aspartate
- KEGG R01993 ((S)-dihydroorotate amidohydrolase): (S)-Dihydroorotate + H2O <=> N-Carbamoyl-L-aspartate
- MetaCyc DIHYDROOROT-RXN: (S)-dihydroorotate + H2O <=> H+ + N-carbamoyl-L-aspartate
- Rhea 24296: (S)-dihydroorotate + H2O = N-carbamoyl-L-aspartate + H(+)
- SABIO-RK 399: H2O + L-Dihydroorotate = N-Carbamoyl-L-aspartate
- ModelSEED rxn01465 ((S)-dihydroorotate amidohydrolase; (S)-Dihydroorotate amidohydrolase; Carbamoylaspartic dehydrase; DHOase; Dihydroorotase; R01993; carbamoylaspartic dehydrase; dihydroorotate hydrolase): H2O + S-Dihydroorotate = H+ + N-Carbamoyl-L-aspartate
- ModelSEED rxn27794 (Carbamoylaspartic dehydrase; (S)-Dihydroorotate amidohydrolase; (S)-dihydroorotate amidohydrolase; DHOase; DIHYDROOROT-RXN.d; Dihydroorotase; carbamoylaspartic dehydrase; dihydroorotate hydrolase): H2O + S-Dihydroorotate = H+ + N-Carbamoyl-L-aspartate
- ModelSEED rxn35449 (dihydroorotase; (S)-Dihydroorotate amidohydrolase; (S)-dihydroorotate amidohydrolase; Carbamoylaspartic dehydrase; DHOase; Dihydroorotase; R_DHR; carbamoylaspartic dehydrase; dihydroorotate hydrolase): H+ + N-Carbamoyl-L-aspartate = H2O + S-Dihydroorotate
- VMH DHORTS: Water + (S)-dihydroorotate => h + N-Carbamoyl-L-aspartate
